N1a-N1b:*-C1b:C1c-C1c
KEGG reaction class RC00215 (atom-type changes at the reaction centre, the different atoms and the matched atoms)

Substrate-product pairs
L-Glutamate / N6-(L-1,3-Dicarboxypropyl)-L-lysine
L-Glutamate / N-[(2S)-2-Amino-2-carboxyethyl]-L-glutamate
L-Arginine / L-N2-(2-Carboxyethyl)arginine
D-Histidine / (2S)-2-Amino-4-{[(1R)-1-carboxy-2-(1H-imidazol-4-yl)ethyl]amino}butanoate

Reactions
N6-(L-1,3-Dicarboxypropyl)-L-lysine + NAD+ + H2O <=> L-Glutamate + L-2-Aminoadipate 6-semialdehyde + NADH + H+ (R02313)
N6-(L-1,3-Dicarboxypropyl)-L-lysine + NADP+ + H2O <=> L-Glutamate + L-2-Aminoadipate 6-semialdehyde + NADPH + H+ (R02315)
D-Glyceraldehyde 3-phosphate + L-Arginine <=> L-N2-(2-Carboxyethyl)arginine + Orthophosphate (R05465)
N6-(L-1,3-Dicarboxypropyl)-L-lysine + H2O + Oxygen <=> L-2-Aminoadipate 6-semialdehyde + L-Glutamate + Hydrogen peroxide (R09495)
O-Phospho-L-serine + L-Glutamate <=> N-[(2S)-2-Amino-2-carboxyethyl]-L-glutamate + Orthophosphate (R11705)
S-Adenosyl-L-methionine + D-Histidine <=> (2S)-2-Amino-4-{[(1R)-1-carboxy-2-(1H-imidazol-4-yl)ethyl]amino}butanoate + 5'-Methylthioadenosine (R12341)

Pathways
Clavulanic acid biosynthesis (rn00331)
D-Amino acid metabolism (rn00470)
Metabolic pathways (rn01100)
Biosynthesis of secondary metabolites (rn01110)

Orthologs
saccharopine dehydrogenase (NADP+, L-glutamate forming) [EC:1.5.1.10] (K00293)
N2-(2-carboxyethyl)arginine synthase [EC:2.5.1.66] (K12673)
alpha-aminoadipic semialdehyde synthase [EC:1.5.1.8 1.5.1.9] (K14157)
N-(2-amino-2-carboxyethyl)-L-glutamate synthase [EC:2.5.1.140] (K21949)
histidine 2-aminobutanoyltransferase [EC:2.5.1.152 2.5.1.162] (K23120)
spermidine synthase / saccharopine dehydrogenase (NADP+, L-glutamate-forming) [EC:2.5.1.16 1.5.1.10] (K24034)
